# neuromedin C
Type: peptide

Targets:
- BB2 receptor [GRPR] (agonist, full agonist; pIC50 9.9; human; PMID 21729729)
- BB2 receptor [Grpr] (agonist, full agonist; pKi 7.7; rat; PMID 9325344, 10353842)
- BB2 receptor [Grpr] (agonist, full agonist; pIC50 7.3; rat; PMID 21729729)